Organism: Mus musculus
Assembly: Heterodimer

Components:
- magnesium(2+) (CHEBI:18420), 2 copies
- Eme2 (Structure-specific endonuclease subunit EME2, UniProt Q56A04), 1 copy
- Mus81 (Structure-specific endonuclease subunit MUS81, UniProt Q91ZJ0), 1 copy

EC: 3.1.22
Evidence: biological system reconstruction evidence based on homology evidence used in manual assertion (ECO:0005610)

Complex: MUS81-EME2 structure-specific endonuclease complex
Complex Portal accession: CPX-587
Also called: MUS81-MMS4 endonuclease complex; Deoxyribonuclease complex MUS81-EME2; MUS81 complex; Deoxyribonuclease complex MUS81-MMS4

Structure-specific endonuclease that plays an important role in rescuing stalled replication forks and resolving the mitotic recombination intermediates. The complex recognizes the branched DNA intermediates and typically cleaves 3-6 base pairs of the 5-prime regions of the junction crossover point. Preferentially cleaves four-way DNA junctions, such as nicked Holliday Junctions (nHJs), D-loops, 3-prime flap DNA substrates and splayed-arm DNA (not found in Mus81-Eme1 complex, CPX-585) that contain an exposed 5-prime DNA strand end at or close to the junction crossover point and replication forks, via the “nick and counternick” mechanism. DNA binding induces conformational changes in the linkers connecting the nuclease and HhH2 domains of Mus81 and Eme2, which transforms the complex from a compact to an open state. These changes unmask the hydrophobic wedge that separates pre‐ and post‐nick duplex and create the 5-prime end binding pocket facilitating the DNA substrate bending by the complex, ultimately placing the incision strand at the active site of Mus81.

Gene Ontology: endodeoxyribonuclease complex (GO:1905347); endodeoxyribonuclease activity (GO:0004520); 3'-flap-structured DNA binding (GO:0070337); double-strand break repair (GO:0006302); replication fork processing (GO:0031297); nuclear replication fork (GO:0043596)